Reactions and enzymes of one metabolic pathway
- adenosylcobinamide kinase (EC 2.7.1.156) [Escherichia coli K-12 cobU]; adenosylcobinamide-phosphate guanylyltransferase (EC 2.7.7.62) [Escherichia coli K-12 cobU]: Adenosyl cobinamide phosphate + GTP <=> Adenosine-GDP-cobinamide + Diphosphate
   note: natural substrates
   ids: KEGG R05222; MetaCyc COBINPGUANYLYLTRANS-RXN; SABIO-RK 4833; BRENDA BR47996
-  (EC 3.1.3.M12): adenosylcobamide + H2O = adenosyl-cobinamide phosphate + cobamide lower ligand ribotide + H+
   note: natural substrates
   ids: MetaCyc RXN-22475
Gene names in square brackets are Swiss-Prot proteins with that EC number.

Pathway: adenosylcobinamide-GDP salvage from assorted adenosylcobamides (MetaCyc pathway; reactions matched in BKMS-react)